A compound

Properties
- Formula: C5H9NO
- Exact mass: 99.0684
- Mol weight: 99.13

Reactions
- this compound <=> Methyl ethyl ketone + Hydrogen cyanide (R09358, EC 4.1.2.46)
- (Z)-2-Methylbutanal oxime + NADPH + H+ + Oxygen <=> this compound + NADP+ + 2 H2O (R10036)
- this compound + UDP-glucose <=> UDP + Lotaustralin (R10037, EC 2.4.1.63)
- Lotaustralin + H2O <=> this compound + beta-D-Glucose (R10039, EC 3.2.1.21)
- (E)-2-Methylbutanal oxime + [Reduced NADPH---hemoprotein reductase] + Oxygen <=> this compound + [Oxidized NADPH---hemoprotein reductase] + 2 H2O (R11597, EC 1.14.14.41)
- 2-Methylbutanenitrile + [Reduced NADPH---hemoprotein reductase] + Oxygen <=> this compound + [Oxidized NADPH---hemoprotein reductase] + H2O (R11640, EC 1.14.14.41)

Pathways
- Cyanoamino acid metabolism (map00460)
- Biosynthesis of secondary metabolites (map01110)

This compound is (2R)-2-Hydroxy-2-methylbutanenitrile.
KEGG compound C18796
Also called: 2-Hydroxy-2-methylbutanenitrile

Cross-references
- PubChem: 124489470
- PDB-CCD: 5Z9[PDBj]
